Relations of Homo sapiens GPATCH11 in Comparative Toxicogenomics Database, through Pathway Commons
Pathway Commons computed the links between genes from records about chemicals. Many just mean that two genes share a chemical or a treatment in the cited papers.

GPATCH11 has its expression controlled by INS [PMID 28628672].
GPATCH11 has its state changed by AQP7 [PMID 11972053, 32406909]; AQP9 [PMID 11972053, 19341753, 32406909]; AS3MT [PMID 28537708, 32406909]; CTSL [PMID 23968587, 32406909]; GSTO1 [PMID 16930657, 32406909]; PNP [PMID 12928150, 19248796, 32406909]; SLCO1B1 [PMID 16479312, 32406909].
GPATCH11 is affected by (-)-demecolcine [PMID 23649840]; 3-isobutyl-1-methyl-7H-xanthine [PMID 28628672]; 4,4'-sulfonyldiphenol [PMID 28628672]; CGP 52608 [PMID 28238834]; FR900359 [PMID 37730182]; Lactic Acid [PMID 30851411]; Vincristine [PMID 23649840]; all-trans-retinoic acid [PMID 33167477]; arsenite(3-) [PMID 32406909]; benzo[a]pyrene diol epoxide I [PMID 26238291]; bisphenol F [PMID 28628672]; copper(II) sulfate [PMID 19549813]; coumestrol [PMID 19167446]; dexamethasone [PMID 28628672]; disodium selenite [PMID 18175754]; gold molecular entity [PMID 34973136]; indometacin [PMID 28628672]; methyl methanesulfonate [PMID 23649840]; resorcinol [PMID 22623647]; sodium arsenite [PMID 29319823]; sodium dodecyl sulfate [PMID 31734321]; urethane [PMID 28818685].
GPATCH11 is in a complex with G3BP1; RORA.